LPS-assembly lipoprotein LptE hypothetical protein (lptE, PA3988)

Organism: Pseudomonas aeruginosa PAO1
Location: Outer Membrane Vesicle
General function: Gram-negative-bacterium-type cell outer membrane assembly, lipopolysaccharide export
Specific function: lipopolysaccharide binding

Gene Ontology
Component: outer membrane
Function: lipopolysaccharide binding
Process: Gram-negative-bacterium-type cell outer membrane assembly; lipopolysaccharide export